Organism: Leptospira borgpetersenii serovar Hardjo-bovis (strain L550)

Member: Phosphate acyltransferase, gene plsX (LBL_2093), UniProt Q04ZI9, EC 2.3.1.274
  a fatty acyl-[ACP] + phosphate = an acyl phosphate + holo-[ACP] [RHEA:42292]
  Location: Cytoplasm
  Function: Catalyzes the reversible formation of acyl-phosphate (acyl-PO(4)) from acyl-[acyl-carrier-protein] (acyl-ACP). This enzyme utilizes acyl-ACP as fatty acyl donor, but not acyl-CoA.
  Evidence for the pathway: by sequence model
Member: Glycerol-3-phosphate acyltransferase, gene plsY (LBL_1999), UniProt Q04ZS2, EC 2.3.1.275
  an acyl phosphate + sn-glycerol 3-phosphate = a 1-acyl-sn-glycero-3-phosphate + phosphate [RHEA:34075]
  Location: Cell inner membrane; Multi-pass membrane protein
  Evidence for the pathway: by sequence model

Pathway: phospholipid metabolism (lipid metabolism) in Leptospira borgpetersenii serovar Hardjo-bovis (strain L550).
